Biogenesis of lysosomal organelles complex 3
Organism: Homo sapiens
Source: HGNC, mainclass

Members (2):
- HPS1, HPS4